# C1b-C2a:C6a-*:C1d-C2c; C1d-C2c:O2b-*:C1a+C1b+C1b-C1a+C1b+C2a
KEGG reaction class RC03276 (atom-type changes at the reaction centre, the different atoms and the matched atoms)

Substrate-product pairs
- Isopentenyl phosphate / (R)-Mevalonate 3,5-bisphosphate

Reactions
- (R)-Mevalonate 3,5-bisphosphate <=> Isopentenyl phosphate + CO2 + Orthophosphate (R10781)

Pathways
- Terpenoid backbone biosynthesis (rn00900)
- Metabolic pathways (rn01100)
- Biosynthesis of secondary metabolites (rn01110)

Orthologs
- bisphosphomevalonate decarboxylase [EC:4.1.1.110] (K22813)
